MYO15A (Homo sapiens): relations recorded in Comparative Toxicogenomics Database
This database curates links between chemicals and genes. Its gene-to-gene pairs are inferred by rule, often only because both genes are linked to the same chemical, so the cited papers may not show a direct effect.

MYO15A has its expression controlled by ESR1 [PMID 20884965].
MYO15A is affected by 4,4'-sulfonyldiphenol [PMID 34979203]; Aflatoxin B2 alpha [PMID 30157460]; BKM120 [PMID 36139627]; Licochalcone B [PMID 33647349]; N-Nitrosopyrrolidine [PMID 32234424]; O-methyleugenol [PMID 32234424]; acrylamide [PMID 32763439]; aflatoxin B1 [PMID 30157460]; all-trans-retinoic acid [PMID 23724009]; aristolochic acid A [PMID 33212167]; benzo[a]pyrene [PMID 27901495, 32234424]; bis(2-ethylhexyl) phthalate [PMID 31163220]; bisphenol A [PMID 31601247]; ethylparaben [PMID 37690743]; formaldehyde [PMID 28937961]; genistein [PMID 20884965]; sotorasib [PMID 36139627]; trametinib [PMID 36139627]; triclosan [PMID 30510588]; valproic acid [PMID 29154799].